# IFNA10
Organism: Homo sapiens
Protein name: Interferon alpha-10

Receptors in cell-cell communication lists:
IFNAR1 (Interferon alpha/beta receptor 1): listed by CellCall (via LIANA), CellTalkDB, ConnectomeDB2025, Guide to Pharmacology (via LIANA), LRdb, NicheNet v1, NicheNet v2, OmniPath ligrecextra, Pavlicev 2017, Ramilowski 2015, connectomeDB2020, iTALK; secreted ligand; literature supported; stimulation; PMID 21856167
IFNAR2 (Interferon alpha/beta receptor 2): listed by CellCall (via LIANA), CellTalkDB, ConnectomeDB2025, Guide to Pharmacology (via LIANA), LRdb, NicheNet v1, NicheNet v2, OmniPath ligrecextra, Pavlicev 2017, Ramilowski 2015, connectomeDB2020, iTALK; secreted ligand; literature supported; stimulation; PMID 21856167, 8969169
IFNAR1+IFNAR2: listed by CellCall (via LIANA), CellChatDB (via LIANA), CellChatDB v2, CellPhoneDB v5, Cellinker (via LIANA), ICELLNET (via LIANA), ICELLNET v2, LIANA consensus, OmniPath ligrecextra; IFN-I signalling; secreted signaling; KEGG: hsa04060; Signaling by Interferon; ligand-receptor; Cytokine: type 2; PMID 15032600, 21856167
IFNA2+IFNAR1+IFNAR2: listed by CellPhoneDB (via LIANA), OmniPath ligrecextra